tyr (ZFIN:ZDB-GENE-991026-3)
GO-CAM causal activity model. Organism: Danio rerio.

Annotated activities:
- tyr has catechol oxidase activity [PMID 24173565]
- tyr acts causally upstream of or within dopamine biosynthetic process from tyrosine [PMID 15516923]
- tyr acts causally upstream of or within developmental pigmentation [PMID 9007256]
- tyr acts causally upstream of or within melanocyte differentiation [PMID 30061422]
- tyr acts causally upstream of or within iridophore differentiation [PMID 24330346]
- tyr acts causally upstream of or within pigmentation [PMID 9007256]
- tyr acts causally upstream of or within melanosome organization [PMID 25690007]